# NrtR2 regulon

Organism: Cyanothece sp. PCC 7425
Source: RegPrecise 3
Regulator type: Transcription factor
Regulation mode: repressor
Size: 5 genes in 1 operons
Method: comparative genomics reconstruction; positions are relative to the first gene's start codon

Regulated operons:
- Cyan7425_2213-draG-Cyan7425_2211-pncA-Cyan7425_2209. Sites: ATAGTGTTATTGAGACACTAT at -49 (score 5.1); TTAGTGTAGTTTATACACAAA at -26 (score 5.9). Genes: Cyan7425_2213: hypothetical protein; draG (Cyan7425_2212): ADP-ribosylglycohydrolase superfamkily; Cyan7425_2211: hypothetical protein; pncA (Cyan7425_2210): Nicotinamidase (EC 3.5.1.19); Cyan7425_2209: hypothetical protein.

Biological process: NAD biosynthesis
Effector: Adenosine diphosphate ribose
Regulator family: NrtR
Regulator locus tag: Cyan7425_2119
Regulog: NrtR2 - Cyanobacteria
